EC 1.1.1.50: 3alpha-hydroxysteroid 3-dehydrogenase (Si-specific) (BRENDA) (part 7 of 9)

Variants (continued):
- T188A (site-directed mutagenesis, analysis of kinetics and structure compared to the wild-type enzyme); Comamonas testosteroni [Hwang 2013]
- T188S (site-directed mutagenesis, analysis of kinetics and structure compared to the wild-type enzyme); Comamonas testosteroni [Hwang 2013]
- T226A (site-directed mutagenesis, altered kinetic and catalytic efficiency compared to the wild-type enzyme); Rattus norvegicus [Penning 2003]
- T226A (site-directed mutagenesis, mutation of a substrate binding residue, steroid recognition and kinetics are similar to the wild-type enzyme); Rattus norvegicus [Heredia 2003]
- T24A (site-directed mutagenesis, altered kinetic and catalytic efficiency compared to the wild-type enzyme); Rattus norvegicus [Penning 2003]
- T24A (site-directed mutagenesis, mutation of a substrate binding residue, steroid recognition and kinetics are similar to the wild-type enzyme); Rattus norvegicus [Heredia 2003]
- V54L (site-directed mutagenesis, the change renders the sequence identical to that of human 20-alpha hydroxysteroid dehydrogenase. The V54L mutation directly restricts the steroid binding modes to a unique one, which resembles the orientation of 20alpha-OHProg within human 20alpha-HSD. The kinetic study shows that the V54L mutation significantly decreases the 3alpha-HSD activity for the reduction of 5alpha-dihydrotestosterone, while this mutation enhances the 20alpha-HSD activity to convert progesterone); Homo sapiens [Zhang 2014]
- W173F/P185W (site-directed mutagenesis, analysis of kinetics and structure compared to the wild-type enzyme); Comamonas testosteroni [Hwang 2013]
- W173F/T188W (site-directed mutagenesis, analysis of kinetics and structure compared to the wild-type enzyme); Comamonas testosteroni [Hwang 2013]
- W227A (site-directed mutagenesis, altered kinetic and catalytic efficiency compared to the wild-type enzyme); Rattus norvegicus [Penning 2003]
- W227A (site-directed mutagenesis, mutation of a substrate binding residue, altered steroid recognition and kinetics compared to the wild-type enzyme, highly reduced activity and binding of progesterone); Rattus norvegicus [Heredia 2003]
- Y153F (mutant shows higher Km and lower kcat values in both oxidation and reduction reactions. Loss of hydrogen bonding with NADH upon the Y153F mutation results in increased enthalpy change); Pseudomonas sp. B-0831 [Shiota 2018]
- Y155F (decrease in catalytic constant and increase in the dissociation constant. The enzyme-bound NADH decreases the fluorescence anisotropy value in the decreasing order WT, N86A, Y155F, K159A, indicating an increase in the mobility of the bound NADH for the mutants); Comamonas testosteroni [Chang 2010]
- Y155F (decrease in the catalytic constant by 220fold and increase in the dissociation constant by 3fold. The enzyme-bound NADH decreases the fluorescence anisotropy value in the decreasing order WT, N86A, Y155F, K159A, indicating an increase in the mobility of the bound NADH for the mutants. Hydrogen bonding with the hydroxyl group of nicotinamide ribose by K159 and Y155 is important to maintain the orientation of NADH and contributes greatly to the transition-state binding energy to facilitate the catalysis); Comamonas testosteroni [Chang 2010]
- Y155F (site-directed mutagenesis, the mutant shows altered kinetics and pH profile, and 2800fold reduced activity compared to the wild-type); Comamonas testosteroni [Hwang 2005]
- Y155F/K159A (site-directed mutagenesis, the mutant shows altered kinetics and pH profile, and 9400fold reduced activity compared to the wild-type); Comamonas testosteroni [Hwang 2005]
- Y310A (site-directed mutagenesis, altered kinetic and catalytic efficiency compared to the wild-type enzyme); Rattus norvegicus [Penning 2003]
- Y310A (site-directed mutagenesis, mutation of a substrate binding residue, altered steroid recognition and kinetics compared to the wild-type enzyme); Rattus norvegicus [Heredia 2003]

Subunits:
- ? * 66000, SDS-PAGE; Gallus gallus [Sugimoto 1990, Morikawa 1990]
- comparison of the folding topologies found in the crystal structures of the holo-enzyme and the apo-enzyme, structural changes in solution, overview; Pseudomonas sp. [Nakamura 2006]
- concentration-dependent dimerization. The calculated molecular masses through gel filtration chromatography for wild-type, mutants D249A, D249K, and D249S at the concentration of 1 mg/ml are 52, 42, 43, and 50 kDa, and change to 47, 25, 26, and 34 kDa at 0.01 mg/ml, respectively; Comamonas testosteroni [Hwang 2009]
- domain structure, the enzyme possessses a 28 amino acids insertion into the classical Rossmann-fold motif between strand betaE and helix alphaF, preventing the formation of a four helix bundle and enables the dimerization via a P-axis interface, structure homology modelling and simulation, structure comparison, overview; Comamonas testosteroni [Hoffmann 2007]
- isozyme AKR1C2 shows an (alphabeta)8-barrel structure; Homo sapiens [Jin 2003]
- secondary structures of the wild-type and mutants of P185A, P185G, T188A and T188S 3alpha-HSD/CRs are assessed by CD spectroscopy by measuring the ellipticity in the 190-250 nm range at room temperature; Comamonas testosteroni [Hwang 2013]
- structure-function study on the basis of the crystal structure, modeling; Rattus norvegicus [Heredia 2003]
- x * 32000, recombinant His-tagged enzyme, SDS-PAGE; Pseudomonas aeruginosa [Chen 2015]
- x * 33000, SDS-PAGE; Rattus norvegicus [Meyer 2008]
- x * 37000, SDS-PAGE; Rattus norvegicus [Azzarello 2008]
- x * 43000, 3alpha-hydroxysteroid dehydrogenase, x * 65000, 3alpha-hydroxysteroid dehydrogenase-Del1 deposition domain fusion protein, SDS-PAGE; Homo sapiens [Hidai 2009]
- dimer (2 * 26000); Pseudomonas sp. [Nakamura 2006]
- dimer (2 * 26000, recombinant enzyme); Pseudomonas sp. [Kataoka 2006]
- dimer (2 * 26400, SDS-PAGE and sequence analysis); Comamonas testosteroni [Maser 2000]
- dimer (2 * 28349-28425, recombinant His-tagged wild-type and mutant enzymes, mass spectrometry); Comamonas testosteroni [Hwang 2005]
- dimer (2 * 47100, concentration dependent monomer-dimer association); Comamonas testosteroni [Skalhegg 1974]
- dimer (the dimerization takes place via an interface axis. The formation of a tetramer is blocked in 3alpha-HSD/CR by the presence of a predominantly alpha-helical subdomain which is missing in all other SDRs of known structure, overview); Comamonas testosteroni [Hoffmann 2007]
- dimer (x-ray crystallography); Comamonas testosteroni [Hwang 2009]
- homodimer (non-covalent homodimer , 2 * 23000, about, recombinant enzyme, SDS-PAGE); Comamonas testosteroni [Yang 2015]
- monomer (1 * 25000, SDS-PAGE); Pseudomonas putida [Adachi 1997]
- monomer (1 * 27000, SDS-PAGE); Eubacterium sp. [Mallonee 1995]
- monomer (1 * 31000, SDS-PAGE); Rattus norvegicus [Penning 1985]
- monomer (1 * 34000, SDS-PAGE); Mus musculus, Rattus norvegicus [Hara 1988, Pawlowski 1991]
- monomer (1 * 35000, SDS-PAGE); Bos taurus [Nanjo 1992]
- monomer (1 * 36000, SDS-PAGE); Rattus norvegicus [Campbell 1990]
- monomer (1 * 37000, SDS-PAGE); Homo sapiens [Iyer 1992]
- monomer (1 * 37000, recombinant AKR1C17, SDS-PAGE); Rattus norvegicus [Sanai 2007]
- monomer (1 * 45000, sedimentation equilibrium, presence of 2-mercaptoethanol); Pseudomonas putida [Uwajima 1979]
- monomer (1 * 47100, concentration dependent monomer-dimer association); Comamonas testosteroni [Skalhegg 1974]

Molecular weight:
- 100000 Da (gel filtration, concentration dependent monomer-dimer association); Comamonas testosteroni [Skalhegg 1974]
- 205000 Da (gel filtration); Eggerthella lenta [MacDonald 1979]
- 23000 Da; Comamonas testosteroni [Yang 2015]
- 25000 Da (non-denaturing gel electrophoresis and gel filtration); Pseudomonas putida [Adachi 1997]
- 26000 Da (2 * 26000); Pseudomonas sp. [Nakamura 2006]
- 26000 Da (2 * 26000, recombinant enzyme); Pseudomonas sp. [Kataoka 2006]
- 26400 Da (2 * 26400, SDS-PAGE and sequence analysis); Comamonas testosteroni [Maser 2000]
- 27000 Da; Eubacterium sp. [Mallonee 1995]
- 31000 Da (1 * 31000, SDS-PAGE); Rattus norvegicus [Penning 1985]
- 32000 Da (x * 32000, recombinant His-tagged enzyme, SDS-PAGE); Pseudomonas aeruginosa [Chen 2015]
- 32500-34000 Da (gel filtration); Rattus norvegicus, Mus musculus [Penning 1985, Ikeda 1984, Hara 1988, Inano 1977]
- 33000 Da (gel filtration); Rattus norvegicus [Stolz 1987]
- 33000 Da (x * 33000, SDS-PAGE); Rattus norvegicus [Meyer 2008]
- 34000 Da; Rattus norvegicus [Pawlowski 1991]
- 34000 Da (1 * 34000, SDS-PAGE); Mus musculus [Hara 1988]
- 35000 Da (gel filtration); Bos taurus [Nanjo 1992]
- 36000 Da (non-dissociating electrophoresis); Rattus norvegicus [Campbell 1990]
- 36000 Da (recombinant AKR1C17, gel filtration); Rattus norvegicus [Sanai 2007]
- 37000 Da (1 * 37000, recombinant AKR1C17, SDS-PAGE); Rattus norvegicus [Sanai 2007]
- 37000 Da (gel filtration); Homo sapiens [Iyer 1992]
- 37000 Da (x * 37000, SDS-PAGE); Rattus norvegicus [Azzarello 2008]
- 43000 Da (x * 43000, 3alpha-hydroxysteroid dehydrogenase, x * 65000, 3alpha-hydroxysteroid dehydrogenase-Del1 deposition domain fusion protein, SDS-PAGE); Homo sapiens [Hidai 2009]
- 45000 Da (sedimentation equilibrium centrifugation); Pseudomonas putida [Uwajima 1979]
- 47000 Da (gel filtration); Pseudomonas sp. [Gao 1998]
- 47100 Da; Comamonas testosteroni [Squire 1964]
- 47100 Da (gel filtration, concentration dependent monomer-dimer association); Comamonas testosteroni [Skalhegg 1974]
- 49400 Da (gel filtration); Comamonas testosteroni [Maser 2000]
- 52000 Da (calculated from amino acid sequence); Comamonas testosteroni [Hwang 2009]
- 56000 Da (about, gel filtration, recombinant enzyme); Comamonas testosteroni [Yang 2015]
- 65000 Da (x * 43000, 3alpha-hydroxysteroid dehydrogenase, x * 65000, 3alpha-hydroxysteroid dehydrogenase-Del1 deposition domain fusion protein, SDS-PAGE); Homo sapiens [Hidai 2009]
- 66000 Da (? * 66000, SDS-PAGE); Gallus gallus [Sugimoto 1990]
- 66000 Da (gel filtration); Gallus gallus [Morikawa 1990]
- 70000 Da (about, recombinant His-tagged wild-type and mutant enzymes, gel filtration); Comamonas testosteroni [Hwang 2005]
- 74000-75000 Da (native PAGE, kidney enzyme); Rattus norvegicus [Azzarello 2008]

pH optimum:
- 10 (oxidation of 3alpha-hydroxysteroids); Pseudomonas sp. [Gao 1998]
- 10 (oxidation with NADP+); Rattus norvegicus [Ikeda 1984]
- 10-11 (oxidation of cholate); Pseudomonas putida [Adachi 1997]
- 10.4 (assay at); Comamonas testosteroni [Chang 2007]
- 10.5 (assay at); Comamonas testosteroni [Hwang 2013]
- 11 (assay at); Comamonas testosteroni [Yang 2015]
- 11.4; Eggerthella lenta [MacDonald 1977]
- 6.5 (assay at); Rattus norvegicus [Yunes 2015]
- 6.5 (reduction with NADPH); Mus musculus [Hara 1988]
- 7 (alpha-HSD I); Rattus norvegicus [Stolz 1987]
- 7 (assay at); Homo sapiens, Rattus norvegicus [Usami 2002, Heredia 2003, Rizner 2003, Steckelbroeck 2004a, Steckelbroeck 2004b, Steckelbroeck 2006, Cooper 2007]
- 7 (assay at, both reaction directions); Homo sapiens [Trauger 2002]
- 7 (reduction of 3-oxo-steroid); Mus musculus [Hara 1988]
- 7.4 (assay at); Rattus norvegicus, Ictalurus punctatus, Homo sapiens [Gao 2002, Lou 2002, Penning 2004, Uwai 2008, Zhang 2014]
- 7.4-9.5 (recombinant enzyme); Rattus norvegicus [Sanai 2007]
- 7.9 (reduction of etiocholan-3,17-dione); Pseudomonas putida [Uwajima 1979]
- 8 (assay at); Pseudomonas sp. [Ueda 2004a]
- 8 (recombinant enzyme); Pseudomonas aeruginosa [Chen 2015]
- 8.2 (assay at); Comamonas testosteroni [Okochi 2006]
- 8.5 (assay at); Pseudomonas sp. [Ueda 2004b]
- 8.5 (oxidation with NAD+); Rattus norvegicus [Ikeda 1984]
- 9 (assay at); Comamonas testosteroni [Hwang 2005]
- 9.5 (oxidation of 3alpha-hydroxysteroids); Mus musculus [Hara 1988]

pH range:
- 4-11 (activity range, profile overview); Pseudomonas aeruginosa [Chen 2015]
- 5-11 (pH profile, recombinant His-tagged wild-type and mutant enzymes); Comamonas testosteroni [Hwang 2005]
- 5.5-11; Rattus norvegicus [Sanai 2007]
- 6.8-7.4; Homo sapiens [Iyer 1992]
- 8.5-11; Pseudomonas sp. [Gao 1998]

Temperature optimum:
- 25 assay at; Homo sapiens [Jin 2006]
- 25 °C (assay at); Homo sapiens, Comamonas testosteroni, Rattus norvegicus [Usami 2002, Steckelbroeck 2004a, Penning 2004, Hwang 2005, Okochi 2006, Steckelbroeck 2006, Sanai 2007, Cooper 2007, Chang 2007, Yang 2015, Hwang 2013]
- 25 °C (assay at, both reaction directions); Homo sapiens [Trauger 2002]
- 30 °C (recombinant enzyme); Pseudomonas aeruginosa [Chen 2015]
- 35 °C (assay at); Ictalurus punctatus [Lou 2002]
- 37 °C; Pseudomonas sp. [Gao 1998]
- 37 °C (assay at); Pseudomonas sp., Rattus norvegicus, Homo sapiens [Ueda 2004a, Heredia 2003, Rizner 2003, Ueda 2004b, Gao 2002, Steckelbroeck 2004b, Uwai 2008, Zhang 2014, Yunes 2015]
- 42 °C (assay at); Digitalis lanata [Stuhlemmer 1996]
- 45-47.5 °C; Rattus norvegicus [Inano 1977]
- 50 °C; Comamonas testosteroni, Gallus gallus [Squire 1964, Sugimoto 1990, Morikawa 1990]

Temperature range:
- 15-45 °C (optimum at 30°C, over 60% of maximal activity in the range of 25-45°C, with the temperature increasing from 30°C to 45°C, the enzyme activity gradually decreases to 77.55% of the optimum whereas with the temperature decreasing from 30°C to 15°C, the enzyme activity rapidly drops to 39.4% of the optimum); Pseudomonas aeruginosa [Chen 2015]
- 16-36 °C (increase of activity over range); Mus musculus [Hara 1988]
- 28-46 °C; Pseudomonas sp. [Gao 1998]

pH stability:
- 5-10.5 (stable for 30 min at 30°C); Pseudomonas putida [Uwajima 1979]
- 6-10; Pseudomonas putida [Adachi 1997]

Thermal stability:
- 40 °C (15 min stable in presence of mercaptoethanol, 10% loss of activity in absence of mercaptoethanol); Pseudomonas putida [Uwajima 1979]
- 40 °C (purified recombinant His-tagged enzyme, stable up to); Pseudomonas aeruginosa [Chen 2015]
- 45 °C (heating for 10 min, rapid heat denaturation over 50°C); Pseudomonas putida [Adachi 1997]
- 47.2 °C (melting temperature, mutant D249S); Comamonas testosteroni [Hwang 2009]
- 47.9 °C (melting temperature, mutant D249A); Comamonas testosteroni [Hwang 2009]
- 49.41 °C (melting temperature, mutant D249K); Comamonas testosteroni [Hwang 2009]
- 50 °C (30-60 min stable); Eggerthella lenta [MacDonald 1977]
- 50 °C (denaturation above); Rattus norvegicus [Inano 1977]
- 54 °C (the melting temperature of the wild type enzyme is at 54.76°C); Comamonas testosteroni [Hwang 2009]
- 54.8 °C (melting temperature, wild-type); Comamonas testosteroni [Hwang 2009]

Stability:
- glycerol: 30%, partially stabilizes; Mus musculus [Hara 1988]
- mercaptoethanol stabilizes; Pseudomonas putida [Uwajima 1979]
- not stable at 4°C; Gallus gallus [Morikawa 1990]
- stable in phosphate 50 mM plus 10-20% glycerol at 4°C, while freezing and thawing results in a great loss of enzyme activity; Homo sapiens [Iyer 1992]
- stable in solution for a long period; Pseudomonas putida [Adachi 1997]

Storage:
- -20°C to -80°C, plus glycerol and 2-mercaptoethanol; Gallus gallus [Morikawa 1990]
- -20°C, 25% v/v glycerol, at least 1 year or at 4°C, 1 week, stability depends on isozyme; Rattus norvegicus [Ikeda 1984]
- -20°C, purified enzyme, at least 2 weeks, crude extract loses 80% activity at 4°C in 3 days; Mus musculus [Hara 1988]
- -80°C, 20 mM potassium phosphate buffer, pH 7.0, 0.1 M EDTA, 1 mM mercaptoethanol, 20% glycerol, 3 months, 10-15% loss of activity; Rattus norvegicus [Penning 1985]
- -80°C, lyophilized or ammonium sulfate precipitated, more than 1 year; Pseudomonas putida [Adachi 1997]
- 0-3°C, lyophilized, at least 6 months; Pseudomonas putida [Uwajima 1979]
- 4°C, 14 days; Rattus norvegicus [Golf 1976]
- 4°C, 2 days; Eggerthella lenta [MacDonald 1977]
- 4°C, diluted in Tris-HCl, pH 8.0, with ß-mercaptoethanol, 20 days; Pseudomonas putida [Adachi 1997]

Crystal structure:
- 3alpha-HSD3-NADP+-progesterone complex and 3alpha-HSD3 mutant V54L-NADP+-progesterone complex, sitting drop vapor diffusion method, room temperature, the reservoir solution contains 100 mM sodium cacodylate, pH 6.0, 200 mM ammonium sulfate, 24-26% w/v PEG 3350, with 0.8 mM progesterone, 3-14 days, X-ray diffraction structure determination and analysis at 2.0-2.2 A resolution, molecular replacement with search model, PDB ID 1J96. Progesterone adopts two different binding modes to form complexes within the wild-type enzyme, with one binding mode similar to the orientation of a bile acid (ursodeoxycholate) in the reported ternary complex of human 3alpha-HSD3-NADP+-ursodeoxycholate and the other binding mode resembling the orientation of 20alpha-OHProg in the ternary complex of human 20alpha-HSD-NADP+-20alpha-OHProg; Homo sapiens [Zhang 2014]
- alpha/beta-barrel, NADP+ is bound in an extended conformation, type III isoform; Homo sapiens [Jin 2001]
- association to dimer during crystallization; Pseudomonas putida [Uwajima 1978]
- crystal structure of human 3alpha-HSD3-NADP(+)/5alpha-androstane-3,17-dione/epiandrosterone complex obtained by co-crystallization with 5alpha-androstane-3,17-dione (5alpha-DHT) in the presence of NADP+. Although 5alpha-DHT is introduced during the crystallization, oxidoreduction of 5alpha-DHT occurs. The locations of 5alpha-androstane-3,17-dione and epiandrosterone are identified in the steroid-binding sites of two 3alpha-HSD3 molecules per crystal asymmetric unit. An overlay shows that 5alpha-androstane-3,17-dione and epiandrosterone are oriented upside-down and flipped relative to each other, providing structural clues for 5alpha-DHT reverse binding in the enzyme with the generation of different products; Homo sapiens [Zhang 2016]
- isozyme AKR1C2 in ternary complex with NADP+ and ursodeoxycholate, X-ray diffraction structure determination and analysis at 3.0 A resolution, molecular replacement; Homo sapiens [Jin 2003]
- isozyme AKR1C9 in ternary complex with NADP+ and ursodeoxycholate, X-ray diffraction structure determination and analysis at 2.8 A resolution; Rattus norvegicus [Jin 2003]
- purified enzyme with NADH, hanging drop vapour diffusion method, 4°C, in presence of 1.4 M ammonium sulfate, 0.14 M NaCl, and 0.1 M Tris, pH 9.0, rod cluster crystals appear within 1 week, X-ray diffraction structure determination and analysis at 1.8 A resolution, modeling; Pseudomonas sp. [Nakamura 2006]
- purified recombinant enzyme in complex with NADH, hanging drop vapour diffusion method and microseeding, 0.002 ml of protein solution with 0.3 mM 3alpha-HSD and 0.4 mM NADH in 10 mM TrisHCl pH 8.0, are mixed with 0.002 ml reservoir solution optimally containing 0.1 M TrisHCl, pH 9.0, 0.14 M sodium chloride and 1.4 M ammonium sulfate, 4°C, X-ray diffraction structure determination and analysis at 1.8 A resolution; Pseudomonas sp. [Kataoka 2006]
- recombinant type 3 isozyme AKR1C2 in complex with NADP+ and ursodeoxycholate, X-ray structure determination and analysis at 3.0 A resolution; Homo sapiens [Penning 2003]
- type III isoform; Homo sapiens [Zhu 2001]

References:
[MacDonald 1979] MacDonald, I.A.; Jellett, J.F.; Mahony, D.E.; Holdeman, L.V. Bile salt 3alpha- and 12alpha-hydroxysteroid dehydrogenases from Eubacterium lentum and related organisms (1979), Appl. Environ. Microbiol., 37, 992-1000.
[MacDonald 1977] MacDonald, I.A.; Mahony, D.E.; Jellet, J.F.; Meier, C.E. NAD-dependent 3alpha- and 12alpha-hydroxysteroid dehydrogenase activities from Eubacterium lentum ATCC no. 25559 (1977), Biochim. Biophys. Acta, 489, 466-476.
[Mallonee 1995] Mallonee, D.H.; Lijewski, M.A.; Hylemon, P.B. Expression in Escherichia coli and characterization of a bile acid-inducible 3alpha-hydroxysteroid dehydrogenase from Eubacterium sp. strain VPI 12708 (1995), Curr. Microbiol., 30, 259-263.
[Uwajima 1979] Uwajima, T.; Terada, O. Properties of crystalline 3alpha-hydroxysteroid dehydrogenase from Pseudomonas putida (1979), Agric. Biol. Chem., 43, 1521-1528.
[Uwajima 1978] Uwajima, T.; Takayama, K.; Terada, O. Production, purification and crystallization of a 3alpha-hydroxysteroid dehydrogenase of Pseudomonas putida (1978), Agric. Biol. Chem., 42, 1577-1583.
[Skalhegg 1974] Skalhegg, B.A. On the 3alpha-hydroxysteroid dehydrogenase from Pseudomonas testosteroni. Purification and properties (1974), Eur. J. Biochem., 46, 117-125.
[Penning 1985] Penning, T.M.; Sharp, R.B.; Krieger, N.R. Purification and properties of 3alpha-hydroxysteroid dehydrogenase from rat brain cytosol. Inhibition by nonsteroidal anti-inflammatory drugs and progestins (1985), J. Biol. Chem., 260, 15266-15272.
[Ikeda 1984] Ikeda, M.; Hattori, H.; Ikeda, N.; Hayakawa, S.; Ohmori, S. Purification and characterization of the multiple forms of 3alpha-hydroxysteroid dehydrogenase in rat liver cytosol (1984), Hoppe-Seyler's Z. Physiol. Chem., 365, 377-391.
[Hara 1988] Hara, A.; Inoue, Y.; Nakagawa, M.; Naganeo, F.; Sawada, H. Purification and characterization of NADP+-dependent 3alpha-hydroxysteroid dehydrogenase from mouse liver cytosol (1988), J. Biochem., 103, 1027-1034.
[Inano 1977] Inano, H.; Hayashi, S.; Tamaoki, B. Prostate 3alpha-hydroxysteroid dehydrogenase: its partial purification and properties (1977), J. Steroid Biochem., 8, 41-46.
[Golf 1976] Golf, S.W.; Graef, V.; Nowotny, E. Solubilization and purification of a 3alpha-hydroxysteroid dehydrogenase in rat liver microsomes (1976), Hoppe-Seyler's Z. Physiol. Chem., 357, 35-40.
[Squire 1964] Squire, P.G.; Dehlin, S.; Porath, J. Physical and chemical characterization of hydroxysteroid dehydrogenases from Pseudomonas testosteroni (1964), Biochim. Biophys. Acta, 89, 409-421.
[Campbell 1990] Campbell, J.S.; Karavolas, H.J. Purification of the NADPH:5alpha-dihydroxyprogesterone 3alpha-hydroxysteroid oxidoreductase from female rat pituitary cytosol (1990), J. Steroid Biochem. Mol. Biol., 37, 215-222.
[Iyer 1992] Iyer, R.B.; Binstock, J.M.; Schwartz, I.S.; Gordon, G.G.; Weinstein, B.I.; Southern, A.L. Purification and properties of human hepatic 3alpha-hydroxysteroid dehydrogenase (1992), J. Steroid Biochem. Mol. Biol., 43, 343-349.
[Maser 2000] Maser, E.; Mobus, E.; Xiong, G. Functional expression, purification, and characterization of 3alpha-hydroxysteroid dehydrogenase/Carbonyl reductase from Comamonas testosteroni (2000), Biochem. Biophys. Res. Commun., 272, 622-628.
[Adachi 1997] Adachi, O.; Toyama, H.; Matsushita, K. Purification and properties of 3alpha-hydroxysteroid dehydrogenase from Pseudomonas putida (1997), Biosci. Biotechnol. Biochem., 61, 131-137.
[Nanjo 1992] Nanjo, H.; Terada, T.; Umemura, T.; Nishinaka, T.; Mizoguchi, T.; Nishihara, T. Characterization of bovine liver cytosolic 3alpha-hydroxysteroid dehydrogenase and its aldo-keto reductase activity (1992), Int. J. Biochem., 24, 815-820.
[Jin 2001] Jin, Y.; Stayrook, S.E.; Albert, J.H.; Palackal, N.T.; Penning, T.M.; Lewis, M. Crystal structure of human type III 3alpha-hydroxysteroid dehydrogenase/bile acid binding protein complexed with NADP(+) and ursodeoxycholate (2001), Biochemistry, 40, 10161-10168.
[Zhu 2001] Zhu, D.W.; Cantin, L.; Nahoum, V.; Rehse, P.; Luu-The, V.; Labrie, F.; Breton, R.; Lin S.X. Crystallization and preliminary X-ray crystallographic analysis of the human type 3 3alpha-hydroxysteroid dehydrogenase at 1.8 A resolution (2001), Acta Crystallogr. Sect. D, 57, 589-591.
[Gao 1998] Gao, X.; Liu, J.; Li, G. Purification and properties of 3alpha-hydroxysteroid dehydrogenase and 3-keto-5beta-steroid-DELTA4-dehydrogenase (1998), Ann. N. Y. Acad. Sci., 864, 383-392.
[Pawlowski 1991] Pawlowski, J.; Huizinga, M.; Penning, T.M. Isolation and partial characterization of a full length cDNA clone for 3alpha-hydroxysteroid dehydrogenase: a potential target enzyme for nonsteroidal anti.inflammatory drugs (1991), Agents Actions, 34, 289-293.
[Sugimoto 1990] Sugimoto, Y.; Ohta, Y.; Morikawa, T.; Yamashita, T.; Yoshida, M.; Tamaoki, B. In vitro metabolism of testosterone on hepatic tissue of chicken (Gallus domesticus) (1990), J. Steroid Biochem., 35, 271-279.
[Stolz 1987] Stolz, A.; Takikawa, H.; Sugiyama, Y.; Kuhlenkamp, J.; Kaplowitz, N. 3alpha-hydroxysteroid dehydrogenase activity of the Y'bile acid binders in rat liver cytosol. Identification, kinetics, and physiologic significance (1987), J. Clin. Invest., 79, 427-434.
[Stuhlemmer 1996] Stuhlemmer, U.; Kreis, W. Cardenolide formation and activity of pregnane-modifying enzymes in cell suspension cultures, shoot cultures and leaves of Digitalis lanata (1996), Plant Physiol. Biochem., 34, 85-91.
[Morikawa 1990] Morikawa, T.; Tamaoki, B. Purification and characterization of 3alpha-hydroxysteroid dehydrogenase from chicken hepatic cytosol (1990), J. Steroid Biochem. Mol. Biol., 37, 569-574.
[Ueda 2004a] Ueda, S.; Oda, M.; Imamura, S.; Ohnishi, M. Kinetic study of the enzymatic cycling reaction conducted with 3alpha-hydroxysteroid dehydrogenase in the presence of excessive thio-NAD+ and NADH (2004), Anal. Biochem., 332, 84-89.
[Trauger 2002] Trauger, J.W.; Jiang, A.; Stearns, B.A.; LoGrasso, P.V. Kinetics of allopregnanolone formation catalyzed by human 3alpha-hydroxysteroid dehydrogenase type III (AKR1C2) (2002), Biochemistry, 41, 13451-13459.
[Usami 2002] Usami, N.; Yamamoto, T.; Shintani, S.; Ishikura, S.; Higaki, Y.; Katagiri, Y.; Hara, A. Substrate specificity of human 3(20)alpha-hydroxysteroid dehydrogenase for neurosteroids and its inhibition by benzodiazepines (2002), Biol. Pharm. Bull., 25, 441-445.
[Jin 2003] Jin, Y.; Cooper, W.C.; Penning, T.M. Examination of the differences in structure-function of human and rat 3alpha-hydroxysteroid dehydrogenase (2003), Chem. Biol. Interact., 143-144, 383-392.
[Heredia 2003] Heredia, V.V.; Kruger, R.G.; Penning, T.M. Steroid-binding site residues dictate optimal substrate positioning in rat 3alpha-hydroxysteroid dehydrogenase (3alpha-HSD or AKR1C9) (2003), Chem. Biol. Interact., 143-144, 393-400.
[Rizner 2003] Rizner, T.L.; Lin, H.K.; Peehl, D.M.; Steckelbroeck, S.; Bauman, D.R.; Penning, T.M. Human type 3 3alpha-hydroxysteroid dehydrogenase (aldo-keto reductase 1C2) and androgen metabolism in prostate cells (2003), Endocrinology, 144, 2922-2932.
[Steckelbroeck 2004a] Steckelbroeck, S.; Jin, Y.; Gopishetty, S.; Oyesanmi, B.; Penning, T.M. Human cytosolic 3alpha-hydroxysteroid dehydrogenases of the aldo-keto reductase superfamily display significant 3beta-hydroxysteroid dehydrogenase activity: implications for steroid hormone metabolism and action (2004), J. Biol. Chem., 279, 10784-10795.
[Ueda 2004b] Ueda, S.; Oda, M.; Imamura, S.; Ohnishi, M. Steady-state kinetic properties of 3alpha-hydroxysteroid dehydrogenase from Pseudomonas sp. B-0831: Steroid substrate specificity and nucleotide cofactor dependency (2004), J. Biol. Macromol., 4, 23-28.
[Gao 2002] Gao, C.Q.; Dhooge, W.S.; Kaufman, J.M.; Weyne, J.J.; Eechaute, W.P. Hypothalamic 5alpha-reductase and 3alpha-oxidoreductase activity in the male rat (2002), J. Steroid Biochem. Mol. Biol., 80, 91-98.
[Lou 2002] Lou, Z.; Johnson, J.V.; James, M.O. Intestinal and hepatic microsomal metabolism of testosterone and progesterone by a 3alpha-hydroxysteroid dehydrogenase to the 3alpha-hydroxy derivatives in the channel catfish, Ictalurus punctatus (2002), J. Steroid Biochem. Mol. Biol., 82, 413-424.
[Penning 2003] Penning, T.M.; Jin, Y.; Heredia, V.V.; Lewis, M. Structure-function relationships in 3alpha-hydroxysteroid dehydrogenases: a comparison of the rat and human isoforms (2003), J. Steroid Biochem. Mol. Biol., 85, 247-255.
[Penning 2004] Penning, T.M.; Jin, Y.; Steckelbroeck, S.; Lanisnik Rizner, T.; Lewis, M. Structure-function of human 3alpha-hydroxysteroid dehydrogenases: genes and proteins (2004), Mol. Cell. Endocrinol., 215, 63-72.
[Steckelbroeck 2004b] Steckelbroeck, S.; Jin, Y.; Oyesanmi, B.; Kloosterboer, H.J.; Penning, T.M. Tibolone is metabolized by the 3alpha/3beta-hydroxysteroid dehydrogenase activities of the four human isozymes of the aldo-keto reductase 1C subfamily: Inversion of stereospecificity with a DELTA5(10)-3-ketosteroid (2004), Mol. Pharmacol., 66, 1702-1711.
[Hwang 2005] Hwang, C.; Chang, Y.; Hsu, C.; Hsu, H.; Li, C.; Pon, H. Mechanistic roles of Ser-114, Tyr-155, and Lys-159 in 3alpha-hydroxysteroid dehydrogenase/carbonyl reductase from Comamonas testosteroni (2005), J. Biol. Chem., 280, 3522-3528.
[Kataoka 2006] Kataoka, S.; Nakamura, S.; Ohkubo, T.; Ueda, S.; Uchiyama, S.; Kobayashi, Y.; Oda, M. Crystallization and preliminary X-ray analysis of the complex of NADH and 3alpha-hydroxysteroid dehydrogenase from Pseudomonas sp. B-0831 (2006), Acta Crystallogr. Sect. F, 62, 569-571.
[Jin 2006] Jin, Y.; Penning, T.M. Multiple steps determine the overall rate of the reduction of 5alpha-dihydrotestosterone catalyzed by human type 3 3alpha-hydroxysteroid dehydrogenase: implications for the elimination of androgens (2006), Biochemistry, 45, 13054-13063.
[Nakamura 2006] Nakamura, S.; Oda, M.; Kataoka, S.; Ueda, S.; Uchiyama, S.; Yoshida, T.; Kobayashi, Y.; Ohkubo, T. Apo- and holo-structures of 3alpha-hydroxysteroid dehydrogenase from Pseudomonas sp. B-0831. Loop-helix transition induced by coenzyme binding (2006), J. Biol. Chem., 281, 31876-31884.
[Okochi 2006] Okochi, M.; Nakagawa, I.; Kobayashi, T.; Hayashi, S.; Furusaki, S.; Honda, H. Enhanced activity of 3alpha-hydroxysteroid dehydrogenase by addition of the co-solvent 1-butyl-3-methylimidazolium (l)-lactate in aqueous phase of biphasic systems for reductive production of steroids (2006), J. Biotechnol., 128, 376-382.
[Steckelbroeck 2006] Steckelbroeck, S.; Oyesanmi, B.; Jin, Y.; Lee, S.H.; Kloosterboer, H.J.; Penning, T.M. Tibolone metabolism in human liver is catalyzed by 3alpha/3beta-hydroxysteroid dehydrogenase activities of the four isoforms of the aldo-keto reductase (AKR)1C subfamily (2006), J. Pharmacol. Exp. Ther., 316, 1300-1309.
[Sanai 2007] Sanai, M.; Endo, S.; Matsunaga, T.; Ishikura, S.; Tajima, K.; El-Kabbani, O.; Hara, A. Rat NAD+-dependent 3alpha-hydroxysteroid dehydrogenase (AKR1C17): a member of the aldo-keto reductase family highly expressed in kidney cytosol (2007), Arch. Biochem. Biophys., 464, 122-129.
[Uwai 2008] Uwai, K.; Konno, N.; Yasuta, Y.; Takeshita, M. Electronic effects of para-substitution on acetophenones in the reaction of rat liver 3alpha-hydroxysteroid dehydrogenase (2008), Bioorg. Med. Chem., 16, 1084-1089.
[Cooper 2007] Cooper, W.C.; Jin, Y.; Penning, T.M. Elucidation of a complete kinetic mechanism for a mammalian hydroxysteroid dehydrogenase (HSD) and identification of all enzyme forms on the reaction coordinate: the example of rat liver 3alpha-HSD (AKR1C9) (2007), J. Biol. Chem., 282, 33484-33493.
[Chang 2007] Chang, Y.H.; Chuang, L.Y.; Hwang, C.C. Mechanism of proton transfer in the 3alpha-hydroxysteroid dehydrogenase/carbonyl reductase from Comamonas testosteroni (2007), J. Biol. Chem., 282, 34306-34314.
[Hoffmann 2007] Hoffmann, F.; Sotriffer, C.; Evers, A.; Xiong, G.; Maser, E. Understanding oligomerization in 3alpha-hydroxysteroid dehydrogenase/carbonyl reductase from Comamonas testosteroni: an in silico approach and evidence for an active protein (2007), J. Biotechnol., 129, 131-139.
[Azzarello 2008] Azzarello, J.; Fung, K.M.; Lin, H.K. Tissue distribution of human AKR1C3 and rat homolog in adult genitourinary system (2008), J. Histochem. Cytochem., 56, 853-861.
[Meyer 2008] Meyer, L.; Venard, C.; Schaeffer, V.; Patte-Mensah, C.; Mensah-Nyagan, A.G. The biological activity of 3alpha-hydroxysteroid oxido-reductase in the spinal cord regulates thermal and mechanical pain thresholds after sciatic nerve injury (2008), Neurobiol. Dis., 30, 30-41.
[Hwang 2009] Hwang, C.C.; Hsu, C.N.; Huang, T.J.; Chiou, S.J.; Hong, Y.R. Interactions across the interface contribute the stability of homodimeric 3alpha-hydroxysteroid dehydrogenase/carbonyl reductase (2009), Arch. Biochem. Biophys., 490, 36-41.
[Hidai 2009] Hidai, C.; Kitano, H.; Kokubun, S. The Del1 deposition domain can immobilize 3alpha-hydroxysteroid dehydrogenase in the extracellular matrix without interfering with enzymatic activity (2009), Bioprocess Biosyst. Eng., 32, 569-573.
[Chang 2010] Chang, Y.H.; Wang, C.Z.; Chiu, C.C.; Chuang, L.Y.; Hwang, C.C. Contributions of active site residues to cofactor binding and catalysis of 3alpha-hydroxysteroid dehydrogenase/carbonyl reductase (2010), Biochim. Biophys. Acta, 1804, 235-241.
[Zhang 2014] Zhang, B.; Zhu, D.; Hu, X.; Zhou, M.; Shang, P.; Lin, S. Human 3-alpha hydroxysteroid dehydrogenase type 3 (3alpha-HSD3): The V54L mutation restricting the steroid alternative binding and enhancing the 20alpha-HSD activity (2014), J. Steroid Biochem. Mol. Biol., 141, 135-143.
[Zhang 2016] Zhang, B.; Hu, X.; Wang, X.; Theriault, J.; Zhu, D.; Shang, P.; Labrie, F.; Lin, S. Human 3alpha-hydroxysteroid dehydrogenase type 3: structural clues of 5alpha-DHT reverse binding and enzyme down-regulation decreasing MCF7 cell growth (2016), Biochem. J., 473, 1037-1046.
[Yang 2015] Yang, H.; Fang, Y.; Wang, Z.; Zhang, L. One step affinity recovery of 3alpha-hydroxysteroid dehydrogenase from cloned Escherichia coli (2015), J. Chromatogr. B, 991, 79-84.
[Yunes 2015] Yunes, R.; Casas, S.; Gaglio, E.; Cabrera, R. Progesterone exerts a neuromodulatory effect on turning behavior of hemiparkinsonian male rats: expression of 3alpha-hydroxysteroid oxidoreductase and allopregnanolone as suggestive of GABA A receptors involvement (2015), Parkinsons Dis., 2015, 431690.
[Hwang 2013] Hwang, C.C.; Chang, Y.H.; Lee, H.J.; Wang, T.P.; Su, Y.M.; Chen, H.W.; Liang, P.H. The catalytic roles of P185 and T188 and substrate-binding loop flexibility in 3alpha-hydroxysteroid dehydrogenase/carbonyl reductase from Comamonas testosteroni (2013), PLoS ONE, 8, e63594.
[Chen 2015] Chen, J.; Gao, X.; Hong, L.; Ma, L.; Li, Y. Expression, purification and functional characterization of a novel 3alpha-hydroxysteroid dehydrogenase from Pseudomonas aeruginosa (2015), Protein Expr. Purif., 115, 102-108.
[Shiota 2018] Shiota, A.; Inaba, S.; Oda, M. Effects of active site residues of 3alpha-hydroxysteroid dehydrogenase from Pseudomonas sp. b-0831 on its catalysis and cofactor binding (2018), Biosci. Biotechnol. Biochem., 82, 1702-1707 .